Category: General transcription factor IID complex subunits
Organism: Homo sapiens
Source: HGNC, mainclass

Members (14):
- TAF1, TAF10, TAF11, TAF12, TAF13, TAF2, TAF3, TAF4, TAF5, TAF6, TAF7, TAF8, TAF9, TBP